Organism: Haemophilus influenzae (strain PittEE)

Sub-pathway: dimethylallyl diphosphate from (2E)-4-hydroxy-3-methylbutenyl diphosphate
Step 1 of 1: 4-hydroxy-3-methylbut-2-enyl diphosphate reductase, gene ispH (CGSHiEE_06935), UniProt A5UD69, EC 1.17.7.4
  isopentenyl diphosphate + 2 oxidized [2Fe-2S]-[ferredoxin] + H2O = (2E)-4-hydroxy-3-methylbut-2-enyl diphosphate + 2 reduced [2Fe-2S]-[ferredoxin] + 2 H(+) [RHEA:24488]
  dimethylallyl diphosphate + 2 oxidized [2Fe-2S]-[ferredoxin] + H2O = (2E)-4-hydroxy-3-methylbut-2-enyl diphosphate + 2 reduced [2Fe-2S]-[ferredoxin] + 2 H(+) [RHEA:24825]
  Cofactors: [4Fe-4S] cluster
  Evidence for the pathway: by sequence model

Pathway: dimethylallyl diphosphate biosynthesis (isoprenoid biosynthesis) in Haemophilus influenzae (strain PittEE).
